Organism: Gallus gallus

Steps in order:

Step 1: REV1-Pol kappa complex formation
POLK (DINB1) + REV1 → DNA Pol kappa-REV1 complex
Location: nucleoplasm
Nucleoplasmic REV1 protein binds to Pol kappa (Okada et al. 2002; Takenaka et al. 2006).
Where:
  DNA Pol kappa-REV1 complex = complex of POLK (DINB1), REV1
Evidence (PubMed): 12356753, 16308320
Leads to: step 2

Step 2: Binding of Pol kappa and REV1 complex to the lesion on the template DNA strand
DNA Pol kappa-REV1 complex + damaged DNA substrate → Pol kappa-damaged DNA
Location: nucleoplasm
The nucleoplasmic Pol kappa - Rev1 complex binds the lesioned DNA template (Okada et al. 2002; Takenaka et al. 2006).
Where:
  Pol kappa-damaged DNA = complex of DNA Pol kappa-REV1 complex, damaged DNA substrate
Evidence (PubMed): 12356753, 16308320
Leads to: step 3

Step 3: Insertion of correct bases opposite to the lesion by Pol kappa
DNA Pol kappa-REV1 complex → Pol kappa:lesioned DNA template inserted with correct base complement
Location: nucleoplasm
Catalysed by: POLK (DINB1), DNA polymerase activity
Pol kappa inserts the correct base in the complement strand opposite the template strand lesion in the nucleus (Okada et al. 2002; Takenaka et al. 2006).
Where:
  Pol kappa:lesioned DNA template inserted with correct base complement = complex of DNA Pol kappa-REV1 complex, damaged DNA substrate inserted with correct base complement
Evidence (PubMed): 12356753, 16308320
Leads to: step 4

Step 4: Elongation by Pol kappa
Pol kappa:lesioned DNA template inserted with correct base complement → Elongated DNA template with bypassed lesion + POLK (DINB1) + REV1
Location: nucleoplasm
Catalysed by: POLK (DINB1), DNA polymerase activity
Pol kappa bypasses the lesion and restores DNA replication in the nucleus (Okada et al. 2002; Takenaka et al. 2006).
Evidence (PubMed): 12356753, 16308320

Participating genes (2): DINB1, REV1

These steps make up the pathway: Translesion synthesis by Pol kappa
Reactome R-GGA-353503; GO: translesion synthesis (GO:0019985)

Part of: Translesion synthesis by DNA polymerases bypassing lesion on DNA template

Vertebrate Pol kappa belongs to the DNA polymerase Y family, as do most translesion synthesis (TLS) polymerases. Chicken Pol kappa is involved in TLS across from UV photoproducts. DT40 chicken cells defective in both Pol kappa and Rad18 (a regulator of Pol kappa, which regulates TLS in yeast) showed an additive effect on UV sensitivity. Interestingly, the level of sister chromatid exchange, which reflects HR mediated repair, was elevated in normally cycling pol kappa cells. This implies functional redundancy between HR and Pol kappa in maintaining chromosomal DNA. Thus, vertebrate Pol kappa is involved in Rad18 independent TLS of UV damage and plays a role in maintaining genomic stability (Okada et al. 2002; Takenaka et al. 2006).
Evidence (PubMed): 12356753, 16308320